General schematic model of a NR signaling pathway
Research Resources for Nuclear Receptor Signaling Pathways. Neil J. McKenna. Mol Pharmacol. 2016 Aug;90(2):153-159. PMC4959089, F1

General schematic model of a NR signaling pathway. Abbreviations refer to the web resources listed in . AB, Allen Brain Atlas; BG, BIOGRID; BGS, BioGPS; CTD, Comparative Toxicogenomics Database; DAV, DAVID; DB, DrugBank; EG, Entrez Gene; EM, Edinburgh Mouse; ENC, ENCODE; ENR, ENRICHR; ENS, Ensembl; EX, Expression Atlas; GC, GeneCards; GSEA, GeneSet Enrichment Analysis; GtoP, International Union of Pharmacology Guide To Pharmacology; HM, Human Metabolite Database; HP, Human Protein Atlas; IPA, Ingenuity; KG, KEGG; NURSA, NURSA Transcriptomine; NB, NextBio; PC, Pathway Commons; PC. PharmGKB, Pharmacogenomics Knowledge Base PubChem; PP, Phosphosite Plus.

Text mining of the figure suggests these Homo sapiens genes: PC, HP, GC, CTD
